Causal activity model. Organism: Mus musculus.

1. activity of CK137956 [PMID 37069605]
   is causally upstream of or within single fertilization [PMID 37069605]

2. activity of CK137956 [PMID 37069605]
   is causally upstream of or within mRNA destabilization [PMID 37069605]

3. activity of CK137956 [PMID 37069605]
   is causally upstream of or within spermatid development [PMID 37069605]

4. activity of CK137956 [PMID 37069605]
   is causally upstream of or within step 5 (intracellular protein localization) [PMID 37069605]

5. intracellular protein localization
   occurs in: chromatoid body [PMID 37069605]

6. protein binding, enabled by CK137956 [PMID 37069605]

7. protein binding, enabled by Piwil1 [PMID 37069605]

Gene products: CK137956, Piwil1

Model: CK137956 mouse PMID:37069605